Relations of Homo sapiens LINC02569 in Comparative Toxicogenomics Database, through Pathway Commons

LINC02569 is affected by S-(1,2-dichlorovinyl)-L-cysteine [PMID 35811015]; lipopolysaccharide [PMID 35811015].